EC 1.6.99.1: NADPH dehydrogenase

Other names: NADPH diaphorase
Class: Oxidoreductases (EC 1.-.-.-) > Acting on NADH or NADPH (EC 1.6.-.-) > With other acceptors (EC 1.6.99.-)
Reaction catalysed:
- A + NADPH + H(+) = AH2 + NADP(+)
Rhea reactions: A + NADPH + H(+) = AH2 + NADP(+) (RHEA:13149)
Comments:
- FMN in yeasts; FAD in plants.
Cofactors recorded on its proteins: FMN (41), FAD (8)
Pathways recorded on its proteins:
- Secondary metabolite biosynthesis (1)

Swiss-Prot proteins (49 in 46 organisms):
- Aspergillus flavus (strain ATCC 200026 / FGSC A1120 / IAM 13836 / NRRL 3357 / JCM 12722 / SRRC 167): afvA (B8N8Q9)
- Bacillus anthracis: namA (Q81RK6)
- Bacillus anthracis (strain A0248): namA (C3P7Z9)
- Bacillus anthracis (strain CDC 684 / NRRL 3495): namA (C3L5F3)
- Bacillus cereus (strain 03BB102): namA (C1ERH2)
- Bacillus cereus (strain AH187): namA (B7HNI1)
- Bacillus cereus (strain AH820): namA (B7JKM7)
- Bacillus cereus (strain ATCC 10987 / NRS 248): namA (Q739N4)
- Bacillus cereus (strain ATCC 14579 / DSM 31 / CCUG 7414 / JCM 2152 / NBRC 15305 / NCIMB 9373 / NCTC 2599 / NRRL B-3711): namA (Q81EF6)
- Bacillus cereus (strain B4264): namA (B7HJE9)
- Bacillus cereus (strain G9842): namA (B7ITF9)
- Bacillus cereus (strain Q1): namA (B9IY25)
- Bacillus cereus (strain ZK / E33L): namA (Q63CC9)
- Bacillus cytotoxicus (strain DSM 22905 / CIP 110041 / 391-98 / NVH 391-98): namA (A7GNY4)
- Bacillus licheniformis (strain ATCC 14580 / DSM 13 / JCM 2505 / CCUG 7422 / NBRC 12200 / NCIMB 9375 / NCTC 10341 / NRRL NRS-1264 / Gibson 46): namA (Q65HN9)
- Bacillus mycoides (strain KBAB4) (Bacillus weihenstephanensis): namA (A9VRT5)
- Bacillus pumilus (strain SAFR-032): namA (A8FEW4)
- Bacillus subtilis (strain 168): namA (P54550)
- Bacillus thuringiensis (strain Al Hakam): namA (A0RD27)
- Bacillus thuringiensis subsp. konkukian (strain 97-27): namA (Q6HJU1)
- Bacillus velezensis (strain DSM 23117 / BGSC 10A6 / LMG 26770 / FZB42) (Bacillus amyloliquefaciens subsp. plantarum): namA (A7Z6E7)
- Bos taurus (Bovine): PYROXD1 (A7YVH9)
- Candida albicans (Yeast): EBP1 (P43084)
- Candida albicans (strain SC5314 / ATCC MYA-2876) (Yeast): EBP1 (A0A1D8PPK1)
- Chloroflexus aggregans (strain MD-66 / DSM 9485): Cagg_2779 (B8G5D6)
- Clostridium acetobutylicum (strain ATCC 824 / DSM 792 / JCM 1419 / IAM 19013 / LMG 5710 / NBRC 13948 / NRRL B-527 / VKM B-1787 / 2291 / W): namA (Q97E86)
- Danio rerio (Zebrafish) (Brachydanio rerio): pyroxd1 (Q6PBT5)
- Dictyostelium discoideum (Social amoeba): pyroxd1 (Q54H36)
- Drosophila melanogaster (Fruit fly): Pyroxd1 (Q9VIP2)
- Geobacillus kaustophilus (strain HTA426): namA (Q5KXG9)
- Geobacillus sp. (strain WCH70): namA (C5D427)
- Geobacillus thermodenitrificans (strain NG80-2): namA (A4IQK7)
- Halalkalibacterium halodurans (strain ATCC BAA-125 / DSM 18197 / FERM 7344 / JCM 9153 / C-125) (Bacillus halodurans): namA (Q9KCT8)
- Homo sapiens (Human): PYROXD1 (Q8WU10)
- Listeria innocua serovar 6a (strain ATCC BAA-680 / CLIP 11262): namA (Q928C2)
- Listeria monocytogenes serotype 4a (strain HCC23): namA (B8DBP0)
- Listeria monocytogenes serotype 4b (strain CLIP80459): namA (C1KYN8)
- Listeria monocytogenes serotype 4b (strain F2365): namA (Q71WV6)
- Listeria monocytogenes serovar 1/2a (strain ATCC BAA-679 / EGD-e): namA (Q8Y4H1)
- Listeria welshimeri serovar 6b (strain ATCC 35897 / DSM 20650 / CCUG 15529 / CIP 8149 / NCTC 11857 / SLCC 5334 / V8): namA (A0ALF5)
- Mus musculus (Mouse): Pyroxd1 (Q3TMV7)
- Pongo abelii (Sumatran orangutan) (Pongo pygmaeus abelii): PYROXD1 (Q5REJ2)
- Rattus norvegicus (Rat): Pyroxd1 (Q68FS6)
- Saccharomyces cerevisiae (strain ATCC 204508 / S288c) (Baker's yeast): OYE2 (Q03558), OYE3 (P41816)
- Saccharomyces pastorianus (Lager yeast) (Saccharomyces cerevisiae x Saccharomyces eubayanus): OYE1 (Q02899)
- Schizosaccharomyces pombe (strain 972 / ATCC 24843) (Fission yeast): SPAC5H10.04 (Q09670), SPAC5H10.10 (Q09671), SPBC23G7.10c (O94467)
